The yin and yang of cyclin control by nutrients
The yin and yang of cyclin control by nutrients. Javier Jiménez, et al. Cell Cycle. 2013 Mar 15;12(6):865-866. PMC3637339, F1

Figure 1. Nutrient signals converge on Cln3 via divergent activities of Pho85. Phosphate availability activates the PHO pathway, wherein the cyclin Pho80 activates the CDK Pho85 to directly phosphorylate Cln3 on the borders of the PEST degron, thereby protecting Cln3 from ubiquitin-proteasomal degradation. The resulting Cln3 stabilization permits Cdk1-Cln3 activity to accumulate and promote G1/S progression. By contrast, nitrogen starvation or sensing of mating pheromone induce cyclins Clg1 or Pcl2 to activate Pho85 to phosphorylate the chaperone Ssa1. Cln3 binding and PEST phosphorylation induce Cln3 degradation. Thus, nitrogen or phosphate starvation similarly block cell cycle progression via regulation of opposing functions of Pho85.

Text mining of the figure suggests these Homo sapiens genes: MTF2, MMP8, CDK1, CLN3, TRIM21
